Recent progress in the research of cold-inducible RNA-binding protein
Recent progress in the research of cold-inducible RNA-binding protein. Peng Zhong, et al. Future Sci OA. 2017 Nov;3(4):FSO246. PMC5674272, F3

Extracellular CIRP can trigger multiple effects in cells via TLR4-MyD88 signaling pathway. ER stress: endoplasmic reticulum stress; NADPH oxidase is a multimolecular enzyme, composed of a membrane-associated 22-kDa α-subunit (p22phox) and a 91-kDa β-subunit (gp91phox, with cytosolic components composed of p47phox, p67phox and p40phox. Endonuclease G is a mitochondrion-specific nuclease that located in mitochondria.

Possible Homo sapiens genes, matched automatically to the figure's text: CASP14, CASP9, CASP1, IL1A, CASP3, CASP10, CASP2, CASP5, CASP12, CIRBP, CASP6, IL1B, CASP8, CASP4, CASP7
